MNXR144088: reaction in the MetaNetX namespace

Reaction: D-glucose + 1,2,3,6-tetrakis-O-galloyl-beta-D-glucose = 1,2,6-tris-O-galloyl-beta-D-glucose + 1-O-galloyl-beta-D-glucose
Mass and charge balanced.
Compounds:
- D-glucose (MNXM1364061; chebi:4167), C6H12O6, charge 0, SMILES OC[C@H]1OC(O)[C@H](O)[C@@H](O)[C@@H]1O
- 1,2,3,6-tetrakis-O-galloyl-beta-D-glucose (MNXM3772; chebi:17527), C34H28O22, charge 0, SMILES O=C(OC[C@H]1O[C@@H](OC(=O)C2=CC(O)=C(O)C(O)=C2)[C@H](OC(=O)C2=CC(O)=C(O)C(O)=C2)[C@@H](OC(=O)C2=CC(O)=C(O)C(O)=C2)[C@@H]1O)C1=CC(O)=C(O)C(O)=C1
- 1,2,6-tris-O-galloyl-beta-D-glucose (MNXM723194; chebi:27395), C27H24O18, charge 0, SMILES O=C(OC[C@H]1O[C@@H](OC(=O)C2=CC(O)=C(O)C(O)=C2)[C@H](OC(=O)C2=CC(O)=C(O)C(O)=C2)[C@@H](O)[C@@H]1O)C1=CC(O)=C(O)C(O)=C1
- 1-O-galloyl-beta-D-glucose (MNXM726679; chebi:15834), C13H16O10, charge 0, SMILES O=C(O[C@@H]1O[C@H](CO)[C@@H](O)[C@H](O)[C@H]1O)C1=CC(O)=C(O)C(O)=C1
EC numbers: 2.3.1

The same reaction in each source database:
- MetaCyc RXN-8717: 1,2,6-trikis-O-galloyl-beta-D-glucose + 1-O-galloyl-beta-D-glucose => 1,2,3,6-tetrakis-O-galloyl-beta-D-glucose + D-glucopyranose
- ModelSEED rxn47598: beta-Glucogallin + 1-O,2-O,6-O-Trigalloyl-beta-D-glucose = D-Glucose + 1,2,3,6-Tetrakis-O-galloyl-beta-D-glucose
